# hsa-miR-185-3p
Organism: Homo sapiens
Identifier: MIMAT0004611

Regulation collected from pathway and interaction resources:
- EGR1 (Early growth response protein 1) regulates transcription of hsa-miR-185-3p [TransmiR; PMID 20811575]
- HDAC4 (Histone deacetylase 4) represses transcription of hsa-miR-185-3p [TransmiR; PMID 26747785]
- HIF1A (Hypoxia-inducible factor 1-alpha) induces transcription of hsa-miR-185-3p [TransmiR; PMID 24198204]
- RUNX3 (Runt-related transcription factor 3) induces transcription of hsa-miR-185-3p [TransmiR; PMID 24763054]
- SREBF1 (Sterol regulatory element-binding protein 1) induces transcription of hsa-miR-185-3p [TransmiR; PMID 24296663]